Organism: Homo sapiens

Regulation collected from pathway and interaction resources:
1. Transcription factors without a cited paper, each regulates transcription of [this gene product]: STAT1 [KEGG, PAZAR, DoRothEA confidence A]

Intercellular roles and location: intracellular

Target: ZNF585A
Identifier: Q6P3V2
Protein name: Zinc finger protein 585A